Automatic matches of the figure's words to Homo sapiens gene names (unchecked): CTNNB1, LRP6, LRP5, GSK3B, APC, JUN, SP1, RUNX2, ROR2
Automatic matches of the figure's words to Mus musculus gene names (unchecked): Ctnnb1, Lrp6, Lrp5, Gsk3b, Apc, Ds, Jun, Sp1, Runx2, Ror2

Caption: Wnt signaling pathway in bone formation. APC: adenomatous polyposis coli; CaMKII: calcium calmodulin-mediated kinase II; CK1: casein kinase one; Dvl: dishevelled; FZD: frizzled; GSK3β: glycogen synthase kinase 3β; JNK: c-Jun N-terminal kinase; LRP: low density lipoprotein receptor related protein; NFAT: nuclear factor of activated T cells; RUNX2: runt-related transcription factor 2; TCF/LEF: T-cell specific transcription factor/lymphoid enhancer binding factor.
Paper: Recent Progresses in the Treatment of Osteoporosis. Shan-Shan Li, et al. Front Pharmacol. 2021;12:717065. PMC8339209, F2
Pathway figure: Recent Progresses in the Treatment of Osteoporosis
